Curated chemical-gene interactions, Comparative Toxicogenomics Database
Organism: Coturnix japonica

The compound results in decreased activity of protein:
- ACHE (PMID 6636207)
- BCHE (PMID 8424827)

Compound: Dichlorvos (MeSH D004006)
